Data on one enzyme class from the literature (BRENDA) (part 9 of 16)
Reaction: myo-inositol hexakisphosphate + H2O = 1D-myo-inositol 1,2,4,5,6-pentakisphosphate + phosphate

Olstorpe, M.; Schnuerer, J.; Passoth, V. Screening of yeast strains for phytase activity (2009), FEMS Yeast Res., 9, 478-488.
Organisms: Blastobotrys adeninivorans, Wickerhamomyces anomalus
Localisation: extracellular (among 10 yeast strains analyzed, Arxula adeninivorans and Pichia anomala display highest volumetric phytase activities and Arxula adeninivorans shows the highest intra- and extracellular specific activities) [Blastobotrys adeninivorans]; intracellular (among 10 yeast strains analyzed, Arxula adeninivorans and Pichia anomala display highest volumetric phytase activities and Arxula adeninivorans shows the highest intra- and extracellular specific activities) [Blastobotrys adeninivorans]
Source tissue: among 10 yeast strains analyzed, Arxula adeninivorans and Pichia anomala display highest volumetric phytase activities [Wickerhamomyces anomalus]
Application: analysis (screening method to elucidate the ability of different yeast strains to utilize phytic acid as sole phosphorus source. The growth test in liquid culture in a microtiter plate with phytic acid as sole phosphorus source is a reliable, fast and easy-to-use screening method) [Wickerhamomyces anomalus, Blastobotrys adeninivorans]

Marounek, M.; Brenova, N.; Suchorska, O.; Mrazek, J. Phytase activity in rabbit cecal bacteria (2009), Folia Microbiol. (Praha), 54, 111-114.
Organisms: Enterococcus hirae
Metals and ions: Mg2+ (0.5 mM, 11% increase in activity)
Inhibitors (-): Cu2+ (0.5 mM, 90% decrease in activity); Fe3+ (0.5 mM, 99% decrease in activity); Zn2+ (0.5 mM, 96% decrease in activity)
Localisation: cell wall (cell wall-associated)
pH optimum: 5

Weaver, J.D.; Ullah, A.H.; Sethumadhavan, K.; Mullaney, E.J.; Lei, X.G. Impact of assay conditions on activity estimate and kinetics comparison of Aspergillus niger PhyA and Escherichia coli AppA2 phytases (2009), J. Agric. Food Chem., 57, 5315-5320.
Organisms: Aspergillus niger, Escherichia coli
Substrates and products: myo-inositol hexakisphosphate + H2O -> 1D-myo-inositol 1,2,4,5,6-pentakisphosphate + 1D-myo-inositol-1,2,5,6 tetrakisphosphate + phosphate [Escherichia coli, Aspergillus niger]
KM: 0.034 mM for myo-inositol hexakisphosphate (pH 3.5, 37°C) [Aspergillus niger]; 0.074 mM for myo-inositol hexakisphosphate (pH 3.5, 37°C) [Escherichia coli]
kcat: 170 s-1 for myo-inositol hexakisphosphate (pH 3.5, 37°C) [Aspergillus niger]; 840 s-1 for myo-inositol hexakisphosphate (pH 3.5, 37°C) [Escherichia coli]
kcat/KM: 5000 mM-1 s-1 for myo-inositol hexakisphosphate (pH 3.5, 37°C) [Aspergillus niger]; 11400 mM-1 s-1 for myo-inositol hexakisphosphate (pH 3.5, 37°C) [Escherichia coli]
Post-translational modification: glycoprotein [Escherichia coli, Aspergillus niger]
Subunits: x * 47000, SDS-PAGE [Escherichia coli]; x * 84000, SDS-PAGE [Aspergillus niger]
Molecular weight: 47000 Da (x * 47000, SDS-PAGE) [Escherichia coli]; 84000 Da (x * 84000, SDS-PAGE) [Aspergillus niger]
Cloning: expression in Pichia pastoris [Escherichia coli, Aspergillus niger]
Application: analysis (comparison of assay methods and the impact of assay conditions on activity estimate using the molybdenum blue method, the molybdovanadate method, and the acetone phosphomolybdate method. Nearly identical activity of PhyA is determined from the molybdenum blue method and the acetone phosphomolybdate method. The molybdenum blue method and the molybdovanadate method give only 22% difference in PhyA activity) [Aspergillus niger]; analysis (comparison of assay methods and the impact of assay conditions on activity estimate using the molybdenum blue method, the molybdovanadate method, and the acetone phosphomolybdate method. The activity values of AppA2 are more variable with the three assay methods than those of Aspergillus niger PhyA. The molybdenum blue method and the molybdovanadate method produce nearly a 3fold disparity for AppA2. Overall, the pH value, the type of buffers, and the inclusion of ancillary chemicals such as the detergents Triton X-100 and BSA each account for approximately one-third of the variations of AppA2) [Escherichia coli]

Huang, H.; Luo, H.; Wang, Y.; Fu, D.; Shao, N.; Yang, P.; Meng, K.; Yao, B. Novel low-temperature-active phytase from Erwinia carotovora var.carotovota ACCC 10276 (2009), J. Microbiol. Biotechnol., 19, 1085-1091.
Organisms: Pectobacterium carotovorum
Substrates and products: 4-nitrophenyl phosphate + H2O -> 4-nitrophenol + phosphate (0.65% of the activity with myo-inositol hexakisphosphate); ADP + H2O -> ? + phosphate (0.02% of the activity with myo-inositol hexakisphosphate); ATP + H2O -> ? + phosphate (0.26% of the activity with myo-inositol hexakisphosphate); D-glucose 6-phosphate + H2O -> D-glucose + phosphate (0.39% of the activity with myo-inositol hexakisphosphate); myo-inositol hexakisphosphate + H2O -> 1D-myo-inositol 1,2,4,5,6-pentakisphosphate + 1D-myo-inositol-1,2,5,6 tetrakisphosphate + phosphate
KM: 0.252 mM for myo-inositol hexakisphosphate (pH 5.0, 37°C)
kcat: 950 s-1 for myo-inositol hexakisphosphate (pH 5.0, 37°C)
kcat/KM: 3.77 mM-1 s-1 for myo-inositol hexakisphosphate (pH 5.0, 37°C)
Specific activity: 792 µmol/min/mg (pH 5.0, 37°C)
Subunits: x * 45300, calculated
Molecular weight: 45300 Da (x * 45300, calculated)
pH optimum: 5.5
Temperature optimum: 40 °C
Temperature range: 5 °C (24% of activity at 40°C)
Thermal stability: 40 °C (rapid decrease in stability above); 60 °C (2 min, loss of 96% of activity)
Cloning: expression in Escherichia coli

Gordeeva, T.L.; Borschevskaya, L.N.; Sineoky, S.P. Improved PCR-based gene synthesis method and its application to the Citrobacter freundii phytase gene codon modification (2010), J. Microbiol. Methods, 81, 147-152.
Organisms: Citrobacter freundii
Cloning: expression of modified gene in Pichia pastoris
Application: biotechnology (synthesis of a modified phytase gene with 1256 bp in length with optimal codons for expression in Pichia pastoris. A Pichia pastoris strain that expresses the modified phytase gene phyA-mod shows a 50% increase in phytase activity level)

Zuo, R.; Chang, J.; Yin, Q.; Chen, L.; Chen, Q.; Yang, X.; Zheng, Q.; Ren, G.; Feng, H. Phytase gene expression in Lactobacillus and analysis of its biochemical characteristics (2010), Microbiol. Res., 165, 329-333.
Organisms: Aspergillus ficuum
Subunits: x * 54600, native enzyme, x * 39200, recombinant enzyme expressed in Lactobacillus casei, SDS-PAGE
Molecular weight: 39200 Da (x * 54600, native enzyme, x * 39200, recombinant enzyme expressed in Lactobacillus casei, SDS-PAGE); 54600 Da (x * 54600, native enzyme, x * 39200, recombinant enzyme expressed in Lactobacillus casei, SDS-PAGE)
pH optimum: 5
Temperature range: 40-80 °C
Cloning: expression in Lactobacillus casei
Application: synthesis (expression of phytase in Lactobacillus casei. The highest phytase activities in the supernatant and cells are 22.12 and 4.49 U per ml at the fourth day of incubation)

Li, X.; Liu, Z.; Chi, Z.; Li, J.; Wang, X. Molecular cloning, characterization, and expression of the phytase gene from marine yeast Kodamaea ohmeri BG3 (2009), Mycol. Res., 113, 24-32.
Organisms: Kodamaea ohmeri, Kodamaea ohmeri BG3
Post-translational modification: glycoprotein (sequence contains six conserved putative N-glycosylation sites) [Kodamaea ohmeri]; proteolytic modification (sequence contains a putative signal peptide of 15 amino acids) [Kodamaea ohmeri]
Subunits: x * 51000, SDS-PAGE, x * 51900, calculated [Kodamaea ohmeri]
Molecular weight: 51000 Da (x * 51000, SDS-PAGE, x * 51900, calculated) [Kodamaea ohmeri]; 51900 Da (x * 51000, SDS-PAGE, x * 51900, calculated) [Kodamaea ohmeri]
pH optimum: 5 [Kodamaea ohmeri]
Temperature optimum: 65 °C [Kodamaea ohmeri]
Cloning: expression in Escherichia coli [Kodamaea ohmeri]

Hong, Y.F.; Liu, C.Y.; Cheng, K.J.; Hour, A.L.; Chan, M.T.; Tseng, T.H.; Chen, K.Y.; Shaw, J.F.; Yu, S.M. The sweet potato sporamin promoter confers high-level phytase expression and improves organic phosphorus acquisition and tuber yield of transgenic potato (2008), Plant Mol. Biol., 67, 347-361.
Organisms: Escherichia coli
Cloning: expreession in Solanum tuberosum under control of sweet potato sporamin promoter
Application: agriculture (transgenic expression of phytase in Solanum tuberosum leads to stable expression levels over several cycles of propagation. Field tests show that tuber size, number and yield increase in transgenic potato. Improved phosphorus acquisition when phytate is provided as a sole phosphorus source and enhanced microtuber formation in cultured transgenic potato seedlings when phytate is provided as an additional phosphorus source are observed. The potato-produced phytase supplement is as effective as a commercially available microbial phytase in increasing the availability of phytate-phosphorus to weanling pigs)

Fugthong, A.; Boonyapakron, K.; Sornlek, W.; Tanapongpipat, S.; Eurwilaichitr, L.; Pootanakit, K. Biochemical characterization and in vitro digestibility assay of Eupenicillium parvum (BCC17694) phytase expressed in Pichia pastoris (2010), Protein Expr. Purif., 70, 60-67.
Organisms: Penicillium parvum, Penicillium parvum BCC1769
Substrates and products: 4-nitrophenyl phosphate + H2O -> 4-nitrophenol + phosphate [Penicillium parvum, Penicillium parvum BCC1769]; myo-inositol hexakisphosphate + H2O -> 1D-myo-inositol 1,2,4,5,6-pentakisphosphate + 1D-myo-inositol-1,2,5,6 tetrakisphosphate + phosphate [Penicillium parvum, Penicillium parvum BCC1769]
Metals and ions: Co2+ (5 mM, 112% of initial activity) [Penicillium parvum]
Inhibitors (-): Cu2+ (5 mM, 50% inhibition) [Penicillium parvum]; Phenylmethylsulfonylfluoride (1 mM, 17.7% of initial activity) [Penicillium parvum]; sodium dodecylsulfate (0.5 mM, 0.35% of initial activity) [Penicillium parvum]
KM: 0.58 mM for myo-inositol hexakisphosphate (sodium salt, pH 5.5, 50°C) [Penicillium parvum]; 0.59 mM for myo-inositol hexakisphosphate (calcium salt, pH 5.5, 50°C) [Penicillium parvum]; 10.1 mM for 4-nitrophenyl phosphate (pH 5.5, 50°C) [Penicillium parvum]; 114.8 mM for myo-inositol hexakisphosphate (potassium salt, pH 5.5, 50°C) [Penicillium parvum]
kcat: 11.8 s-1 for 4-nitrophenyl phosphate (pH 5.5, 50°C) [Penicillium parvum]; 103 s-1 for myo-inositol hexakisphosphate (sodium salt, pH 5.5, 50°C) [Penicillium parvum]; 117 s-1 for myo-inositol hexakisphosphate (calcium salt, pH 5.5, 50°C) [Penicillium parvum]; 134 s-1 for myo-inositol hexakisphosphate (potassium salt, pH 5.5, 50°C) [Penicillium parvum]
kcat/KM: 88.8 mM-1 s-1 for 4-nitrophenyl phosphate (pH 5.5, 50°C) [Penicillium parvum]; 173.7 mM-1 s-1 for myo-inositol hexakisphosphate (potassium salt, pH 5.5, 50°C) [Penicillium parvum]; 177.9 mM-1 s-1 for myo-inositol hexakisphosphate (sodium salt, pH 5.5, 50°C) [Penicillium parvum]; 198.9 mM-1 s-1 for myo-inositol hexakisphosphate (calcium salt, pH 5.5, 50°C) [Penicillium parvum]
Localisation: extracellular [Penicillium parvum]
Post-translational modification: glycoprotein [Penicillium parvum]
pH optimum: 5.5 [Penicillium parvum]
Temperature optimum: 50 °C [Penicillium parvum]
pH stability: 2.5-8 [Penicillium parvum]
Thermal stability: 50 °C (5 min, complete loss of activity) [Penicillium parvum]
Stability: enzyme is resistant to pepsin [Penicillium parvum]
Crystal structure: recombinant phytase contains the active site RHGXRXP and HD sequence motifs, a large alpha/beta-domain and a small alpha-domain [Penicillium parvum]
Cloning: expression in Pichia pastoris [Penicillium parvum]

Chen, R.; Xue, G.; Chen, P.; Yao, B.; Yang, W.; Ma, Q.; Fan, Y.; Zhao, Z.; Tarczynski, M.; Shi, J. Transgenic maize plants expressing a fungal phytase gene (2008), Transgenic Res., 17, 633-643.
Organisms: Aspergillus niger
Cloning: expression in Zea mays
Application: agriculture (over-expression of phyA2 gene in maize seeds using a construct driven by the maize embryo-specific globulin-1 promoter. Phytase activity in transgenic maize seeds reaches approximately 2,200 units per kg seed, about a 50fold increase compared to non-transgenic maize seeds. The phytase expression is stable across four generations. The transgenic seeds germinate normally)

Vohra, A.; Kaur, P.; Satyanarayana, T. Production, characteristics and applications of the cell-bound phytase of Pichia anomala (2011), Antonie van Leeuwenhoek, 99, 51-55.
Organisms: Wickerhamomyces anomalus
Natural substrates and products: the cell-bound phytase is able to effectively dephytinize wheat flour, wheat bran, rice flour, and soybean flour, or soymilk, to varied extents; myo-inositol-1,2,3,4,5,6-hexakisphosphate + H2O -> ? + phosphate
Substrates and products: the phytase exhibits broad substrate specificity since it hydrolyses 4-nitrophenyl phosphate, ATP, ADP, and glucose-6-phosphate besides phytic acid. The enzyme hydrolyzes insoluble calcium and magnesium phytates efficiently, but not iron phytate
Metals and ions: no requirement of metal ions for the activity
Inhibitors (-): 2,3-Butanedione; guanidine hydrochloride; no inhibition by sodium azide, DTT, 2-mercaptoethanol, EDTA, toluene, glycerol, and PMSF; phosphate; Triton X-100; Tween 20; Tween 80; Urea
KM: 0.2 mM for myo-inositol-1,2,3,4,5,6-hexakisphosphate (pH 4.0, 60°C)
Localisation: cell bound; cell wall (about 78% of the enzyme is cell wall bound)
Source tissue: optimization of fermentation for production of cell-bound phytase, overview
Subunits: homohexamer (6 * 64000, SDS-PAGE)
Molecular weight: 64000 Da (6 * 64000, SDS-PAGE); 384000 Da (about, native PAGE)
pH optimum: 4
Temperature optimum: 60 °C (purified phytase); 75 °C (cell bound phytase)
pI: 4.5 (isoelectric focusing)
Thermal stability: the cell-bound phytase exhibits better thermostability than the pure enzyme; 60 °C (purified enzyme, half-life is 7 days); 70 °C (purified enzyme, half-life is 48 h); 80 °C (purified enzyme, half-life is 5 min)
Storage: purified enzyme, shelf life is 6 months at 4°C, no loss in the activity on lyophilization
Cloning: gene PPHY, DNA sequence, promoter and terminator region, and amino acid sequence determination and analysis
Purification: the native enzyme is purified to near homogeneity by acetone precipitation and anion exchange chromatography

Guerrero-Olazaran, M.; Rodri­guez-Blanco, L.; Carreon-Trevino, J.; Gallegos-Lopez, J.; Viader-Salvado, J. Expression of a Bacillus phytase C gene in Pichia pastoris and properties of the recombinant enzyme (2010), Appl. Environ. Microbiol., 76, 5601-5608.
Organisms: Bacillus subtilis, Bacillus subtilis VTT E-68013
Metals and ions: Ca2+ (stabilizes the recombinant and the native enzyme) [Bacillus subtilis]
KM: typical Michaelis-Menten kinetics [Bacillus subtilis]
Specific activity: 1.4 µmol/min/mg (purified recombinant deglycosylated enzyme, pH 7.5, 37°C) [Bacillus subtilis]; 8.9 µmol/min/mg (recombinant enzyme secreted from heterologously expressing Pichia pastoris, pH 5.5, 37°C) [Bacillus subtilis]; 11 µmol/min/mg (purified recombinant enzyme, pH 7.5, 37°C) [Bacillus subtilis]
Function: the enzyme is resistant to shrimp digestive enzymes and porcine trypsin [Bacillus subtilis]
Post-translational modification: glycoprotein (the enzyme is N-glycosylated) [Bacillus subtilis]
Subunits: x * 39000, deglycosylated recombinant enzyme, SDS-PAGE [Bacillus subtilis]
Molecular weight: 39000 Da (x * 39000, deglycosylated recombinant enzyme, SDS-PAGE) [Bacillus subtilis]
pH optimum: 5.5-7.5 (assay at) [Bacillus subtilis]
pH range: 2-9 (activity range, deglycosylated recombinant enzyme) [Bacillus subtilis]
Temperature optimum: 37 °C (assay at) [Bacillus subtilis]
Temperature range: 25-70 °C (activity range, deglycosylated recombinant enzyme) [Bacillus subtilis]
Thermal stability: 60 °C (recombinant and native enzymes, 5 mM CaCl2, pH 5.5 or pH 7.5, stable) [Bacillus subtilis]; 80 °C (deglycosylated native enzyme, 5 mM CaCl2, 10 min, 68% of initial activity remaining at pH 7.5, 36% at pH 5.5) [Bacillus subtilis]; 80 °C (deglycosylated recombinant enzyme, 5 mM CaCl2, 10 min, 85% of initial activity remaining at pH 7.5, 11% at pH 5.5) [Bacillus subtilis]
Cloning: expression in Pichia pastoris strain GS115, methanol induction, the recombinant enzyme is secreted [Bacillus subtilis]

Viader-Salvado, J.M.; Gallegos-Lopez, J.A.; Carreon-Trevino, J.G.; Castillo-Galvan, M.; Rojo-Dominguez, A.; Guerrero-Olazaran, M. Design of thermostable beta-propeller phytases with activity over a broad range of pHs and their overproduction by Pichia pastoris (2010), Appl. Environ. Microbiol., 76, 6423-6430.
Organisms: Bacillus subtilis
Metals and ions: Ca2+ (activates)
pH optimum: 7.5 (assay at)
Temperature optimum: 37 °C (assay at)
Cloning: gene phyC, overexpression in Pichia pastoris strain KM71

Yoon, S.M.; Kim, S.Y.; Li, K.F.; Yoon, B.H.; Choe, S.; Kuo, M.M. Transgenic microalgae expressing Escherichia coli AppA phytase as feed additive to reduce phytate excretion in the manure of young broiler chicks (2011), Appl. Microbiol. Biotechnol., 91, 553-563.
Organisms: Escherichia coli
Specific activity: 10 phytase units per gram dry matter at pH 4.5 and 37°C for recombinant enzyme expressed in Chlamydomonas rheinhardtii
pH optimum: 4.5 (recombinant enzyme)
Temperature optimum: 60 °C (recombinant enzyme)
Cloning: engineering of Escherichia coli appA phytase gene into the chloroplast genome of the model microalga, Chlamydomonas reinhardtii strain CC-125, and isolation of homoplasmic plastid transformants. Catalytic activity of the recombinant AppA can be directly detected in the whole-cell lysate with 10 phytase units per gram dry matter at pH 4.5 and 37°C, method optimization, overview

Zhang, R.; Yang, P.; Huang, H.; Yuan, T.; Shi, P.; Meng, K.; Yao, B. Molecular and biochemical characterization of a new alkaline beta-propeller phytase from the insect symbiotic bacterium Janthinobacterium sp. TN115 (2011), Appl. Microbiol. Biotechnol., 92, 317-325.
Organisms: Janthinobacterium sp., Janthinobacterium sp. TN115, ACCC 5613
Metals and ions: Ca2+ (activates, required, optimal at 1.5-2.5 mM, activity profile, overview) [Janthinobacterium sp.]
Specific activity: no activity of purified recombinant domain N [Janthinobacterium sp.]; 35 µmol/min/mg (purified recombinant domain C towards phytate, pH 8.5, 45°C) [Janthinobacterium sp.]
Subunits: x * 64000, SDS-PAGE [Janthinobacterium sp.]; the enzyme contains an N-terminal incomplete domain, residues 29-297, i.e. domain N, and a typical beta-propeller phytase domain at the C terminus [Janthinobacterium sp.]
Molecular weight: 64000 Da (x * 64000, SDS-PAGE) [Janthinobacterium sp.]
pH optimum: 8.5 (recombinant enzyme) [Janthinobacterium sp.]
pH range: 6-9 (high activity within this range, profile overview) [Janthinobacterium sp.]
Temperature optimum: 45 °C (recombinant enzyme) [Janthinobacterium sp.]
Temperature range: 25-55 °C (more than 40% of the maximal activity at temperatures 25-55°C) [Janthinobacterium sp.]
pH stability: 5.5-10.5 (purified recombinant enzyme, stable, profile overview) [Janthinobacterium sp.]
Thermal stability: 55 °C (purified recombinant enzyme, PhyA115 is unstable without Ca2+, losing about 90% of the activity after incubation at 55°C for 4 min. At high concentrations of Ca2+ of 5-10 mM, PhyA115 retains more than 70% of the activity at 55°C for 30 min. Profiles, overview) [Janthinobacterium sp.]
Cloning: gene phyA115, DNA and amino acid sequence determination and analysis, expression of His6-tagged enzyme in Escherichia coli strain BL21 (DE3) [Janthinobacterium sp.]
Purification: recombinant His6-tagged enzyme from Escherichia coli strain BL21 (DE3) [Janthinobacterium sp.]
Application: PhyA115 is a beta-propeller phytase that has application potential in aquaculture feed [Janthinobacterium sp.]

Oakley, A.J. The structure of Aspergillus niger phytase PhyA in complex with a phytate mimetic (2010), Biochem. Biophys. Res. Commun., 397, 745-749.
Organisms: Aspergillus niger
Natural substrates and products: myo-inositol-1,2,3,4,5,6-hexakisphosphate + H2O -> ? + phosphate
Inhibitors (-): myo-inositol-1,2,3,4,5,6-hexakissulfate (potent inhibition, the compound is isosteric and isoelectronic with respect to substrate myo-inositol-1,2,3,4,5,6-hexakisphosphate)
Ki: 0.0046 mM for myo-inositol-1,2,3,4,5,6-hexakissulfate (pH 5.0-5.5, temperature not specified in the publication)
Localisation: extracellular
Source tissue: commercial preparation
Subunits: x * 60000, glycosylated enzyme, SDS-PAGE, x * 47000, deglycosylated enzyme, SDS-PAGE
Molecular weight: 47000 Da (x * 60000, glycosylated enzyme, SDS-PAGE, x * 47000, deglycosylated enzyme, SDS-PAGE); 60000 Da (x * 60000, glycosylated enzyme, SDS-PAGE, x * 47000, deglycosylated enzyme, SDS-PAGE)
pH optimum: 5-5.5
pH range: 2.5-5.5 (pH-activity profile, with optima at pH 2.5 with 60% of maximal activity, and at pH 5.0-5.5 with maximal activity, and a local minimum at pH 3.5)
Crystal structure: deglycosylated PhyA free or in complex with inhibitor myo-inositol-1,2,3,4,5,6-hexakis sulfate, vapour-diffusion hanging drop technique, reservoirs contain 1 ml of PEG 3350 at 15-30% w/v, and ammonium nitrate a t0.1-0.4 M, siliconized coverslips are used to suspend a drop containing 0.002 ml of phytase at 13 mg/ml protein concetration and 0.002 ml of reservoir solution over the reservoir, X-ray diffraction structure determination and analysis at 2.2-2.4 A resolution

Kim, O.H.; Kim, Y.O.; Shim, J.H.; Jung, Y.S.; Jung, W.J.; Choi, W.C.; Lee, H.; Lee, S.J.; Kim, K.K.; Auh, J.H.; Kim, H.; Kim, J.W.; Oh, T.K.; Oh, B.C. beta-Propeller phytase hydrolyzes insoluble Ca2+-phytate salts and completely abrogates the ability of phytate to chelate metal ions (2010), Biochemistry, 49, 10216-10227.
Organisms: Hahella chejuensis
Natural substrates and products: HcBPP preferentially recognizes its substrate and selectively hydrolyzes insoluble Ca2+-phytate salts at three phosphate group sites, yielding the final product, myo-inositol 2,4,6-trisphosphate, exhibiting also the 1- and 5-phytase activities. Ins(2,4,6)P3 is unable to bind Ca2+ or any other cation tested, including Co2+, Cu2+, Fe3+, Mg2+, Mn2+, Sr2+, and Zn2+; myo-inositol-1,2,3,4,5,6-hexakisphosphate + H2O -> ? + phosphate
Metals and ions: Ca2+ (required, best at 3 mM)
Function: physiological function (phytate is an antinutritional factor that influences the bioavailability of essential minerals by forming complexes with them and converting them into insoluble salts. beta-Propeller phytase hydrolyzes insoluble Ca2+-phytate salts and completely abrogates the ability of phytate to chelate metal ions, stoichiometry, affinity, and thermodynamics of these interactions by isothermal titration calorimetry, overview. Ins(2,4,6)P3 is unable to bind Ca2+ or any other cation tested, including Co2+, Cu2+, Fe3+, Mg2+, Mn2+, Sr2+, and Zn2+)
pH optimum: 7
pH range: 2-9 (the pH profile of the enzyme contains peaks at pH 3.0 and pH 7.0, with the activity at pH 3.0 being approximately 70% of the peak activity at pH 7.0)
Temperature optimum: 55 °C (hydrolysis of Ca2+-phytate)
pH stability: 3-10 (the enzyme retains more than 65% of the maximal activity in the pH range of pH 3.0-9.0. In addition, it is stable over the broad pH range of pH 3.0-10.0)
Thermal stability: 55-65 °C (the enzyme is stable at temperatures up to 55°C in the presence of 5 mM Ca2+, but the stability decreases dramatically above 65°C); 70 °C (the enzyme retains more than 30% of its activity following incubation at 70°C for 30 min)
Cloning: expression of His-tagged phytase in Escherichia coli strain BL21(DE3)
Purification: recombinant His-tagged phytase from Escherichia coli strain BL21(DE3) by nickel affinity chromatography and gel filtration

Shivange, A.V.; Schwaneberg, U.; Roccatano, D. Conformational dynamics of active site loop in Escherichia coli phytase (2010), Biopolymers, 93, 994-1002.
Organisms: Escherichia coli
Function: metabolism (release of phosphate by stepwise hydrolysis of phosphomonoester bonds in phytate. Phytate is the major storage form of phosphate and inositol, predominantly occurring in cereal grains, legumes, and oilseeds); conformational dynamics of the active site loop, structure analysis, overview. Molecular dynamic studies indicate that the movement in the active site is mainly confined by the active site loop resulted in wider opening of the loop in absence of phytate, possible role of loop residues as prerequisite for highly active phytases
Crystal structure: analysis of crystal structure of the phytate complex of Escherichia coli phytase at pH 6.6 with phytate bound via its 3-phosphate to the active site with Hg2+ as intermolecular bridge, X-ray diffraction structure at 2.28 A resolution, analysis of active site loops, overview

Zhang, R.; Yang, P.; Huang, H.; Shi, P.; Yuan, T.; Yao, B. Two types of phytases (histidine acid phytase and beta-propeller phytase) in Serratia sp. TN49 from the gut of Batocera horsfieldi (Coleoptera) larvae (2011), Curr. Microbiol., 63, 408-415.
Organisms: Serratia sp., Serratia sp. TN49, ACCC 03909
Natural substrates and products: phytate + H2O -> ? + phosphate [Serratia sp., Serratia sp. TN49, ACCC 03909]
Substrates and products: phytase activity is determined using the ferrous sulfate-molybdenum blue method [Serratia sp., Serratia sp. TN49, ACCC 03909]
Activators (+): Ca2+ (activates, dependent on, best at 1 mM, required for thermal stability) [Serratia sp.]
Inhibitors (-): Ag+ [Serratia sp.]; Cr3+ [Serratia sp.]; EDTA [Serratia sp.]; Fe3+ [Serratia sp.]; Mg2+ [Serratia sp.]; Mn2+ [Serratia sp.]; Ni2+ [Serratia sp.]; SDS [Serratia sp.]; Zn2+ [Serratia sp.]
KM: 0.14 mM for phytate (pH 5.0, 37°C) [Serratia sp.]; 0.67 mM for phytate (pH 7.5, 37°C) [Serratia sp.]
kcat: 23.46 s-1 for phytate (pH 7.5, 37°C) [Serratia sp.]; 112.7 s-1 for phytate (pH 5.0, 37°C) [Serratia sp.]
Specific activity: 0.23 µmol/min/mg (recombinant alkaline beta-propeller phosphatase PhyH49, pH 7.5, 37°C, in a strain grown under phosphate limitation in the presence of phytate) [Serratia sp.]; 0.58 µmol/min/mg (recombinant acidic histidine phosphatase PhyH49, pH 4.5, 37°C, in a strain grown under phosphate limitation in the presence of phytate) [Serratia sp.]; 9.5 µmol/min/mg (purified recombinant alkaline beta-propeller phosphatase PhyH49, pH 7.5, 37°C, substrate phytate) [Serratia sp.]; 144 µmol/min/mg (purified recombinant acidic histidine phosphatase PhyH49, pH 4.5, 37°C, substrate phytate) [Serratia sp.]
Function: evolution (the two phytases, an acidic histidine acid phosphatase, PhyH49, and an alkaline beta-propeller phytase, PhyB49, share low identities with known phytases, 61% at most) [Serratia sp.]; two types of phytases in Serratia sp. TN49 [Serratia sp.]
Subunits: x * 46000, recombinant His6-tagged phytase PhyH49, SDS-PAGE [Serratia sp.]; x * 66000, recombinant His6-tagged phytase PhyB49, SDS-PAGE [Serratia sp.]
Molecular weight: 46000 Da (x * 46000, recombinant His6-tagged phytase PhyH49, SDS-PAGE) [Serratia sp.]; 66000 Da (x * 66000, recombinant His6-tagged phytase PhyB49, SDS-PAGE) [Serratia sp.]
pH optimum: 5 (recombinant acidic histidine phosphatase PhyH49) [Serratia sp.]; 7.5-8 (recombinant alkaline beta-propeller phosphatase PhyB49) [Serratia sp.]
pH range: the two types of phytases are complementary in phytate degradation over the pH range of pH 2.0-9.0 [Serratia sp.]
Temperature optimum: 45 °C (recombinant alkaline beta-propeller phosphatase PhyB49) [Serratia sp.]; 60 °C (recombinant acidic histidine phosphatase PhyH49) [Serratia sp.]
pH stability: 5-8 (purified recombinant enzyme, stable at pH 5.0-8.0, retaining more than 70% of the initial activity at 37°C for 1 h) [Serratia sp.]; 7-10 (purified recombinant enzyme, stable in neutral to alkaline buffers, retaining more than 70% of its activity at pH 7.0-10.0 and 37°C for 1 h) [Serratia sp.]
Thermal stability: 40 °C (purified recombinant enzyme, stable at) [Serratia sp.]; 50 °C (the thermal stability of recombinant PhyB49 is affected by the concentration of Ca2+, the recombinant enzyme is stable at 50°C for 30 min at 5 mM Ca2+, but loses activity rapidly under the same conditions in presence of 1 mM Ca2+) [Serratia sp.]
Cloning: gene encoding PhyB49 PCR-amplified from the genomic DNA, DNA and amino acid sequence determination and analysis, sequence comparisons and phylogenetic tree, recombinant expression of the phytase as N-terminally His6-tagged protein in Escherichia coli strain BL21(DE3) [Serratia sp.]; gene encoding PhyH49 PCR-amplified from the genomic DNA, DNA and amino acid sequence determination and analysis, sequence comparisons and phylogenetic tree, recombinant expression of the phytase as N-terminally His6-tagged protein in Escherichia coli strain BL21(DE3) [Serratia sp.]
Purification: recombinant His6-tagged phytase PhyB49 from Escherichia coli strain BL21(DE3) [Serratia sp.]; recombinant His6-tagged phytase PhyH49 from Escherichia coli strain BL21(DE3) [Serratia sp.]

Huang, H.; Zhang, R.; Fu, D.; Luo, J.; Li, Z.; Luo, H.; Shi, P.; Yang, P.; Diao, Q.; Yao, B. Diversity, abundance and characterization of ruminal cysteine phytases suggest their important role in phytate degradation (2011), Environ. Microbiol., 13, 747-757.
Organisms: Bos taurus, Capra hircus
Function: physiological function (cysteine phytase is the major phytate-degrading enzyme in the anaerobic ruminal environment) [Bos taurus, Capra hircus]
Localisation: extracellular (secreted phytases PhyG1 and PhyG51) [Capra hircus]
pH optimum: 6 (secreted isozyme PhyG1) [Capra hircus]; 6.5 (secreted isozyme PhyG51) [Capra hircus]
Temperature optimum: 50 °C [Bos taurus, Capra hircus]
Temperature range: 37-50 °C (80% of maximal activity at 39°C, maximal activity at 50°C) [Bos taurus, Capra hircus]
pH stability: 5-7 (the enzyme retains nearly 100% of their activities after 1 h incubation at 37°C and pH 5.0-7.0) [Bos taurus, Capra hircus]
Thermal stability: 80 °C (isozyme r-PhyG1 loses over 80% of its activity after incubation at 50°C for 15 min, whereas isozyme r-phyG51 is not affected by these conditions) [Capra hircus]
Cloning: cloning from genomic DNA, DNA and amino acid sequence determination and analysis, sequence comparison and phylogenetic analysis, quantitative realtime PCR expression analysis [Bos taurus]; genes phyG1 and phyG51, cloning from genomic DNA, DNA and amino acid sequence determination and analysis, sequence comparison and phylogenetic analysis, quantitative realtime PCR expression analysis [Capra hircus]

Enzyme: EC 3.1.3.8: 3-phytase.
Marounek 2009, Protein: isolated from rabbit ceca
Weaver 2009, Names used: AppA2 [Escherichia coli]
Huang 2009, Protein: var. carotovota ACCC 10276
Li 2009b, Protein: A7U7M0 (fragment) [Kodamaea ohmeri, Kodamaea ohmeri BG3]
Hong 2008, Protein: bifunctional enzyme with acid phosphatase and phytase activities
Chen 2008, Names used: PhyA2
Vohra 2011, Protein: D3HIF3 (single copy gene PPHY)
Vohra 2011, Names used: cell-bound phytase; histidine acid phosphatase; PPHY is a phytase belonging to histidine acid phosphatases; PPHY
Guerrero-Olazaran 2010, Protein: phyC (O31097) (3-phytase) [Bacillus subtilis, Bacillus subtilis VTT E-68013]
Guerrero-Olazaran 2010, Names used: PhyC [Bacillus subtilis]; phytase C [Bacillus subtilis]
Viader-Salvado 2010, Protein: phyC (O31097), phy (P42094), Q70E78, Q84B22, Q93GB6, Q9F657 (phyC (O31097): isozymes FTE, FTEII, and FBA; phy (P42094): isozymes FTE, FTEII, and FBA; Q70E78: isozymes FTE, FTEII, and FBA; Q84B22: isozymes FTE, FTEII, and FBA; Q93GB6: isozymes FTE, FTEII, and FBA; Q9F657: isozymes FTE, FTEII, and FBA)
Viader-Salvado 2010, Names used: beta-propeller phytase; phytase C
Yoon 2011, Protein: gene APPA
Yoon 2011, Names used: AppA; appA phytase
Zhang 2011a, Protein: phyA115 (G0XZM1) (symbiotic bacterial strain isolated from the gut contents of Batocera horsfieldi larvae, gene phyA115) [Janthinobacterium sp., Janthinobacterium sp. TN115, ACCC 5613]
Zhang 2011a, Names used: alkaline beta-propeller phytase [Janthinobacterium sp.]; PhyA115 [Janthinobacterium sp.]
Oakley 2010, Protein: gene phyA
Oakley 2010, Names used: myo-inositol-hexaphosphate phosphohydrolase; PhyA
Kim 2010, Names used: beta-propeller phytase; BPP
Shivange 2010, Names used: myo-inositol hexakis phosphohydrolase
Zhang 2011b, Protein: phyH49 (G4WZU3), phyB49 (G4WZU4) (phyH49 (G4WZU3): acidic histidine acid phosphatase PhyH49; isolated from the gut of Batocera horsfieldi (Coleoptera) larvae; phyB49 (G4WZU4): alkaline beta-propeller phytase PhyB49; isolated from the gut of Batocera horsfieldi (Coleoptera) larvae) [Serratia sp., Serratia sp. TN49, ACCC 03909]
Zhang 2011b, Names used: acidic histidine acid phosphatase [Serratia sp.]; alkaline beta-propeller phytase [Serratia sp.]; beta-propeller phytase [Serratia sp.]; histidine acid phytase [Serratia sp.]; PhyB49 [Serratia sp.]; PhyH49 [Serratia sp.]
Huang 2011, Protein: genes phyG1 and phyG51 [Capra hircus]
Huang 2011, Names used: cysteine phytase [Bos taurus, Capra hircus]